# alcohol dehydrogenase 1/7
KEGG ortholog K13951
Symbol: ADH1_7
EC: 1.1.1.1

## Reactions catalysed
  Primary alcohol + NAD+ <=> Aldehyde + NADH + H+ (R00623)
  Ethanol + NAD+ <=> Acetaldehyde + NADH + H+ (R00754)
  Retinol + NAD+ <=> Retinal + NADH + H+ (R02124)
  3,4-Dihydroxyphenylethyleneglycol + NAD+ <=> 3,4-Dihydroxymandelaldehyde + NADH + H+ (R04880)
  Chloral hydrate + NADH + H+ <=> Trichloroethanol + NAD+ + H2O (R07105)
  Aldophosphamide + NADH + H+ <=> Alcophosphamide + NAD+ (R08281)
  2-Phenyl-1,3-propanediol monocarbamate + NAD+ <=> 3-Carbamoyl-2-phenylpropionaldehyde + NADH + H+ (R08306)
  4-Hydroxy-5-phenyltetrahydro-1,3-oxazin-2-one + NAD+ <=> 5-Phenyl-1,3-oxazinane-2,4-dione + NADH + H+ (R08310)

## Pathways
  Glycolysis / Gluconeogenesis (map00010)
  Fatty acid degradation (map00071)
  Tyrosine metabolism (map00350)
  Pyruvate metabolism (map00620)
  Retinol metabolism (map00830)
  Metabolism of xenobiotics by cytochrome P450 (map00980)
  Drug metabolism - cytochrome P450 (map00982)
  Metabolic pathways (map01100)
  Biosynthesis of secondary metabolites (map01110)
  Alcoholic liver disease (map04936)

## Diseases
  Alcohol dependence (H01611)

## Functional classification
  Enzymes > 1. Oxidoreductases > 1.1  Acting on the CH-OH group of donors > 1.1.1  With NAD+ or NADP+ as acceptor > 1.1.1.1  alcohol dehydrogenase

## Genes in model organisms
  Homo sapiens (human): ADH1A, ADH1B, ADH1C, ADH7
  Mus musculus (house mouse): Adh1, Adh7
  Rattus norvegicus (rat): Adh7, Adh1c

## Cross-references
  GO: 0004022 0004024

## References
  Yokoyama S et al. Molecular characterization of a class IV human alcohol dehydrogenase gene (ADH7). FEBS Lett 351:411-5 (1994) PMID:8082805
  Hoog JO and Ostberg LJ. Mammalian alcohol dehydrogenases--a comparative investigation at gene and protein levels. Chem Biol Interact 191:2-7 (2011) doi:10.1016/j.cbi.2011.01.028
